Biosynthesis of scytalidin, deoxyscytalidin in Scytalidium album

Organism: Scytalidium album (NCBI taxon 1525810)
Biosynthetic class: PKS, Type I (ketide length 4)
Locus: MT724050.1
Annotation: completeness unknown, quality questionable, entry retired (validation failed).

Compounds
scytalidin: C22H28O7, 404.1835 Da; moieties maleic anhydride, alicyclic ring; SMILES O=C1OC(C2=C1C[C@](CCCC)(O)CC(C(OC3=O)=O)=C3C[C@H]2CCCCC)=O; bioactivity: antifungal, phytotoxic; structure evidence: NMR [doi:10.1039/d0sc04309e]; Mass spectrometry [doi:10.1039/d0sc04309e]; X-ray crystallography [doi:10.1039/d0sc04309e]; Chemical derivatisation [doi:10.1039/d0sc04309e]; database ids npatlas:NPA032753
deoxyscytalidin: C22H28O6, 388.1886 Da; moieties maleic anhydride, alicyclic ring; SMILES O=C1OC(C2=C1C[C@@H](CCCC)CC(C(OC3=O)=O)=C3C[C@H]2CCCCC)=O; structure evidence: NMR [doi:10.1039/d0sc04309e]; X-ray crystallography [doi:10.1039/d0sc04309e]; Mass spectrometry [doi:10.1039/d0sc04309e]; database ids chebi:209790, npatlas:NPA009648, pubchem:139585770

Genes, in cluster order
sdr (QTE75997.1; 296 aa, - strand): SDR. predicted role: biosynthetic, additional
scyL2 (QTE75998.1; 291 aa, - strand): ScyL2
scyL1 (QTE75999.1; 214 aa, + strand): ScyL1
scyPKS (QTE76000.1; 2534 aa, - strand): ScyPKS. predicted role: biosynthetic; domain order PKS_KS(Iterative-KS) - PKS_AT - PKS_DH - cMT - PKS_ER - PKS_KR - PKS_PP
scyR1 (QTE76001.1; 194 aa, - strand): ScyR1
scyR2 (QTE76002.1; 228 aa, - strand): ScyR2. predicted role: biosynthetic, additional; domain order ECH
scyR3 (QTE76003.1; 441 aa, + strand): ScyR3
scyR4 (QTE76004.1; 185 aa, + strand): ScyR4. predicted role: biosynthetic, additional
scyR5 (QTE76005.1; 507 aa, - strand): ScyR5. predicted role: transport
scyR6 (QTE76006.1; 259 aa, - strand): ScyR6
scyR7 (QTE76007.1; 489 aa, - strand): ScyR7
scyR8 (QTE76008.1; 586 aa, - strand): ScyR8
scyR9 (QTE76009.1; 141 aa, + strand): scyR9
scyR10 (QTE76010.1; 537 aa, + strand): ScyR10. predicted role: transport
scyR11 (QTE76011.1; 222 aa, + strand): ScyR11
scyR12 (QTE76012.1; 205 aa, - strand): scyR12
ScyL2 (QTE75998): α-ketoglutarate (aKG)-dependent dioxygenase
ScyPKS (QTE76000): polyketide synthase

References: PMID 34094403, doi:10.1039/d0sc04309e, doi:10.1039/d2np00041e